Organism: Psychromonas ingrahamii (strain DSM 17664 / CCUG 51855 / 37)

Sub-pathway: isopentenyl diphosphate from 1-deoxy-D-xylulose 5-phosphate
Step 1 of 6: 1-deoxy-D-xylulose 5-phosphate reductoisomerase, gene dxr (Ping_2970), UniProt A1SYV7, EC 1.1.1.267
  1-deoxy-D-xylulose 5-phosphate + NADPH + H(+) => 2-C-methyl-D-erythritol 4-phosphate + NADP(+) [RHEA:13717]
  Cofactors: Mg(2+), Mn(2+)
  Function: Catalyzes the NADPH-dependent rearrangement and reduction of 1-deoxy-D-xylulose-5-phosphate (DXP) to 2-C-methyl-D-erythritol 4-phosphate (MEP).
  Evidence for the pathway: by sequence model
Step 3 of 6: 4-diphosphocytidyl-2-C-methyl-D-erythritol kinase, gene ispE (Ping_0912), UniProt A1STD9, EC 2.7.1.148
  4-CDP-2-C-methyl-D-erythritol + ATP = 4-CDP-2-C-methyl-D-erythritol 2-phosphate + ADP + H(+) [RHEA:18437]
  Function: Catalyzes the phosphorylation of the position 2 hydroxy group of 4-diphosphocytidyl-2C-methyl-D-erythritol.
  Evidence for the pathway: by sequence model
Step 5 of 6: 4-hydroxy-3-methylbut-2-en-1-yl diphosphate synthase (flavodoxin), gene ispG (Ping_1168), UniProt A1SU39, EC 1.17.7.3
  (2E)-4-hydroxy-3-methylbut-2-enyl diphosphate + oxidized [flavodoxin] + H2O + 2 H(+) = 2-C-methyl-D-erythritol 2,4-cyclic diphosphate + reduced [flavodoxin] [RHEA:43604]
  Cofactors: [4Fe-4S] cluster
  Function: Converts 2C-methyl-D-erythritol 2,4-cyclodiphosphate (ME-2,4cPP) into 1-hydroxy-2-methyl-2-(E)-butenyl 4-diphosphate.
  Evidence for the pathway: by sequence model
Step 6 of 6: 4-hydroxy-3-methylbut-2-enyl diphosphate reductase, gene ispH (Ping_3268), UniProt A1SZP0, EC 1.17.7.4
  isopentenyl diphosphate + 2 oxidized [2Fe-2S]-[ferredoxin] + H2O = (2E)-4-hydroxy-3-methylbut-2-enyl diphosphate + 2 reduced [2Fe-2S]-[ferredoxin] + 2 H(+) [RHEA:24488]
  dimethylallyl diphosphate + 2 oxidized [2Fe-2S]-[ferredoxin] + H2O = (2E)-4-hydroxy-3-methylbut-2-enyl diphosphate + 2 reduced [2Fe-2S]-[ferredoxin] + 2 H(+) [RHEA:24825]
  Cofactors: [4Fe-4S] cluster
  Evidence for the pathway: by sequence model

Pathway: isopentenyl diphosphate biosynthesis via DXP pathway (isoprenoid biosynthesis) in Psychromonas ingrahamii (strain DSM 17664 / CCUG 51855 / 37).
